RHEA:44820: 1,4-dihydroxy-2-naphthoate polyprenyltransferase

Enzyme classification: EC 2.5.1.74, 1,4-dihydroxy-2-naphthoate polyprenyltransferase
Equation: all-trans-tridecaprenyl diphosphate + 1,4-dihydroxy-2-naphthoate + H(+) = 2-demethylmenaquinol-13 + CO2 + diphosphate
Left side:
- all-trans-tridecaprenyl diphosphate [all-trans-tridecaprenyl diphosphate(3−)]: CHEBI:84603; formula C65H105O7P2, charge -3; SMILES CC(C)=CCC/C(C)=C/CC/C(C)=C/CC/C(C)=C/CC/C(C)=C/CC/C(C)=C/CC/C(C)=C/CC/C(C)=C/CC/C(C)=C/CC/C(C)=C/CC/C(C)=C/CC/C(C)=C/CC/C(C)=C/COP(=O)([O-])OP(=O)([O-])[O-]
- 1,4-dihydroxy-2-naphthoate: CHEBI:11173; formula C11H7O4, charge -1; SMILES O=C([O-])c1cc(O)c2ccccc2c1O
- H(+) [hydron]: CHEBI:15378; formula H, charge 1; SMILES [H+]
Right side:
- 2-demethylmenaquinol-13: CHEBI:84553; formula C75H112O2, charge 0; SMILES CC(C)=CCC/C(C)=C/CC/C(C)=C/CC/C(C)=C/CC/C(C)=C/CC/C(C)=C/CC/C(C)=C/CC/C(C)=C/CC/C(C)=C/CC/C(C)=C/CC/C(C)=C/CC/C(C)=C/CC/C(C)=C/Cc1cc(O)c2ccccc2c1O
- CO2 [carbon dioxide]: CHEBI:16526; formula CO2, charge 0; SMILES O=C=O
- diphosphate [diphosphate(3−)]: CHEBI:33019; formula HO7P2, charge -3; SMILES O=P([O-])([O-])OP(=O)([O-])O
Reaction SMILES (left to right): CC(C)=CCC/C(C)=C/CC/C(C)=C/CC/C(C)=C/CC/C(C)=C/CC/C(C)=C/CC/C(C)=C/CC/C(C)=C/CC/C(C)=C/CC/C(C)=C/CC/C(C)=C/CC/C(C)=C/CC/C(C)=C/COP(=O)([O-])OP(=O)([O-])[O-].O=C([O-])C1=C(O)C2=C(C=CC=C2)C(O)=C1.[H+]>>CC(C)=CCC/C(C)=C/CC/C(C)=C/CC/C(C)=C/CC/C(C)=C/CC/C(C)=C/CC/C(C)=C/CC/C(C)=C/CC/C(C)=C/CC/C(C)=C/CC/C(C)=C/CC/C(C)=C/CC/C(C)=C/CC1=C(O)C2=CC=CC=C2C(O)=C1.O=C=O.O=P([O-])([O-])OP(=O)([O-])O
Status: approved, chemically balanced.
Gene Ontology function: GO:0046428 1,4-dihydroxy-2-naphthoate polyprenyltransferase activity
Cross-references: MetaCyc RXN-9365
Specific form of: an all-trans-polyprenyl diphosphate + 1,4-dihydroxy-2-naphthoate + H(+) = a 2-demethylmenaquinol + CO2 + diphosphate (RHEA:26478)
